Heart morphogenesis and contraction enabled by rbpms2a Drer
Organism: Danio rerio
Type: Gene Ontology causal activity model

Activities:
1. activity of rbpms2a [mutant phenotype: PMID 36367103]
   is causally upstream of or within heart morphogenesis [mutant phenotype: PMID 36367103]

2. activity of rbpms2b [mutant phenotype: PMID 36367103]
   is causally upstream of or within heart morphogenesis [mutant phenotype: PMID 36367103]

3. activity of rbpms2a [mutant phenotype: PMID 36367103]
   is causally upstream of or within heart contraction [mutant phenotype: PMID 36367103]

4. activity of rbpms2b [mutant phenotype: PMID 36367103]
   is causally upstream of or within heart contraction [mutant phenotype: PMID 36367103]

Gene products: rbpms2a, rbpms2b